# GABPA (GA binding protein transcription factor subunit alpha)

Organism: Homo sapiens
Source: HTRIdb
Content: experimentally verified transcription factor binding to human genes, grouped by technique and paper

Electrophoretic Mobility Shift Assay, PMID 17167546 (1):
- TOMM70 (translocase of outer mitochondrial membrane 70)
